TALDO1: pathway-derived functional interactions
Reactome functional interaction network. Organism: Homo sapiens.

- TALDO1 is acted on by [expression control] TFAP2A.